Thiamine Metabolism in Pseudomonas putida
Subsystem of Taffi2014 - Extension of metabolic reconstruction of Pseudomonas putida KT2440 with aerobic pathway of PCBs degradation (BioModels MODEL1407250000), a genome-scale metabolic model of Pseudomonas putida. It holds 2 reactions and 2 genes.

1. 4-amino-2-methyl-5-phosphomethylpyrimidine synthetase (AMPMS2)
   5-amino-1-(5-phospho-D-ribosyl)imidazole + H2O + NAD+ -> 4-Amino-2-methyl-5-phosphomethylpyrimidine + 2 Formate + 3 H+ + NADH  (cytoplasm)
   Genes: PP_4922
   Evidence: PMID 16597964

2. hydroxymethylpyrimidine kinase (ATP) (HMPK1), EC 2.7.1.49
   4-Amino-5-hydroxymethyl-2-methylpyrimidine + ATP -> 4-Amino-2-methyl-5-phosphomethylpyrimidine + ADP + H+  (cytoplasm)
   Genes: PP_4782
   Evidence: PMID 12534463

Genes: PP_4922, PP_4782